Organism: Streptomyces sp. (strain KO-3988)

Member: Ent-pimara-9(11),15-diene synthase, UniProt Q5KSN4, EC 4.2.3.31
  ent-copalyl diphosphate = ent-pimara-9(11),15-diene + diphosphate [RHEA:25544] PMID:17148547
  Cofactors: a divalent metal cation
  Evidence for the pathway: curator inference
Member: Ent-copalyl diphosphate synthase, gene ent-cdps, UniProt Q5KSN5, EC 5.5.1.13
  (2E,6E,10E)-geranylgeranyl diphosphate = ent-copalyl diphosphate [RHEA:14841] PMID:17148547
  Cofactors: a divalent metal cation
  Evidence for the pathway: curator inference

Pathway: Antibiotic biosynthesis in Streptomyces sp. (strain KO-3988).
